Muscle mass homeostasis is bidirectionally controlled by anabolic and catabolic cues
Systematic Exploration of Molecular Mechanisms and Natural Herbal Therapeutic Strategies for Cancer Cachexia. Pengyu Han, et al. Cancers (Basel). 2026 Jan;18(1). PMC12784859, F4

Muscle mass homeostasis is bidirectionally controlled by anabolic and catabolic cues. Nutrients and growth factors stimulate the PI3K-AKT-mTOR pathway, in cooperation with MAPK and BMP-SMAD1/5/8 axes, to enhance transcription and protein synthesis. In cachexia, tumor- and immune-derived inflammatory cytokines activate NF-κB, upregulating UPS and ALS pathways. Additionally, activin/myostatin-ActRIIB-SMAD2/3, glucocorticoid-GR, and AngII-AT1R pathways similarly activate UPS/ALS, collectively driving myofibrillar degradation. Dashed lines indicate inhibited routes

Automatic matches of the figure's words to Homo sapiens gene names (unchecked): IGF1R, IGF1, IRS1, MTOR, SMAD1, SMAD5, AR, SMAD3, SMAD2
